L-alanine degradation via transaminase pathway in Sus scrofa (Pig)

Class: Amino-acid degradation

Sub-pathway: pyruvate from L-alanine
Step 1 of 1: Alanine aminotransferase 1, gene GPT, UniProt P13191, EC 2.6.1.2
  L-alanine + 2-oxoglutarate = pyruvate + L-glutamate [RHEA:19453] PMID:11330835
  Cofactors: pyridoxal 5'-phosphate
  Location: Cytoplasm
  Function: Pyridoxal enzyme tha catalyzes the reversible transamination between alanine and 2-oxoglutarate to form pyruvate and glutamate. By mediating the conversion of these four major intermediate metabolites, plays an important role in gluconeogenesis and amino acid metabolism.
  Evidence for the pathway: by similarity
